beta-alanine + L-arginine = 3-guanidinopropanoate + L-ornithine
Rhea reaction RHEA:75943

Participants:
- beta-alanine [β-alanine zwitterion]: CHEBI:57966; formula C3H7NO2, charge 0; SMILES [NH3+]CCC(=O)[O-]
- L-arginine [L-argininium(1+)]: CHEBI:32682; formula C6H15N4O2, charge 1; SMILES NC(=[NH2+])NCCC[C@H]([NH3+])C(=O)[O-]
- 3-guanidinopropanoate [3-guanidinopropanoic acid zwitterion]: CHEBI:57593; formula C4H9N3O2, charge 0; SMILES NC(=[NH2+])NCCC(=O)[O-]
- L-ornithine [L-ornithinium(1+)]: CHEBI:46911; formula C5H13N2O2, charge 1; SMILES [NH3+]CCC[C@H]([NH3+])C(=O)[O-]
Reaction SMILES (left to right): [NH3+]CCC(=O)[O-].NC(=[NH2+])NCCC[C@H]([NH3+])C(=O)[O-]>>NC(=[NH2+])NCCC(=O)[O-].[NH3+]CCC[C@H]([NH3+])C(=O)[O-]
Status: approved, chemically balanced.

Enzymes curated in Swiss-Prot (7 proteins, 7 organisms):
- Homo sapiens (Human): GATM, Glycine amidinotransferase, mitochondrial (P50440; physiological direction left-to-right; experimental; PMID:36543883)
- Bos taurus (Bovine): GATM, Glycine amidinotransferase, mitochondrial (Q2HJ74; physiological direction left-to-right; by similarity)
- Macaca fascicularis (Crab-eating macaque) (Cynomolgus monkey): GATM, Glycine amidinotransferase, mitochondrial (Q4R806; physiological direction left-to-right; by similarity)
- Mus musculus (Mouse): Gatm, Glycine amidinotransferase, mitochondrial (Q9D964; physiological direction left-to-right; by similarity)
- Pongo abelii (Sumatran orangutan) (Pongo pygmaeus abelii): GATM, Glycine amidinotransferase, mitochondrial (Q5RFB9; physiological direction left-to-right; by similarity)
- Rattus norvegicus (Rat): Gatm, Glycine amidinotransferase, mitochondrial (P50442; physiological direction left-to-right; by similarity)
- Sus scrofa (Pig): GATM, Glycine amidinotransferase, mitochondrial (P50441; physiological direction left-to-right; by similarity)

Literature: PMID:36543883
